Organism: Drosophila melanogaster

Ligands in cell-cell communication lists:
[this receptor]: listed by FlyPhoneDB2; other; high rank; annotation
sns: listed by FlyPhoneDB2; other; high rank; annotation

Receptor: kirre